Organism: Homo sapiens

Complexes listed under this subunit:
1. [this subunit] x3 [PDB; PDB:3krm]

Subunit: IGF2BP1